3-beta-HSD 1 (3 beta-hydroxysteroid dehydrogenase/Delta 5-->4-isomerase type 1, HSD3B1, UniProt P14060)

Organism: Homo sapiens
EC: 1.1.1.145; 5.3.3.1

Function:
3-beta-HSD is a bifunctional enzyme, that catalyzes the oxidative conversion of Delta(5)-ene-3-beta-hydroxy steroid, and the oxidative conversion of ketosteroids. The 3-beta-HSD enzymatic system plays a crucial role in the biosynthesis of all classes of hormonal steroids. Efficiently catalyzes the transformation of pregnenolone to progesterone, 17-alpha-hydroxypregnenolone to 17-alpha-hydroxyprogesterone, DHEA to 4-androstenedione, dihydrotestosterone to 5-alpha-androstane-3 beta,17 beta-diol, dehydroepiandrosterone to androstenedione and 5-alpha-androstan-3 beta,17 beta-diol to 5-alpha-dihydrotestosterone.

Reactions catalysed:
Dehydroepiandrosterone + NAD => Androstenedione + NADH + Hydrogen Ion
Pregnenolone + NAD => Progesterone + NADH + Hydrogen Ion
17a-Hydroxypregnenolone + NAD => 17-Hydroxyprogesterone + NADH + Hydrogen Ion
21-Hydroxypregnenolone + NAD => Deoxycorticosterone + NADH + Hydrogen Ion
Cortexolone + Hydrogen Ion + NADH <= 17α,21-Dihydroxypregnenolone + NAD
Cortisol + NADH + Hydrogen Ion <=> 11b,17a,21-Trihydroxypreg-nenolone + NAD